Automatic matches of the figure's words to Homo sapiens gene names (unchecked): SSB, BRCA1, BRCA2

Caption: A schematic presentation of the rationale of targeting PARPs for cancer therapy. Inhibition of PARPs impairs the repair for DNA single-strand breaks (SSB), which then accumulate in the cell. When colliding the progressing replication forks, those SSB are converted to DNA double-strand breaks (DSB) that are generally repaired through the homologous recombination (HR) pathway. Defects in the HR pathway such as the functional mutations of BRCA1 or BRCA2 disable the repair for those DSB and confer lethality to them. This is so called as “synthetic lethality”. On the other hand, if the HR pathway functions normally under PARP inhibition, additional introduction of exogenous SSB as induced by irradiation or certain DNA damaging drugs may produce excessive DSB that overwhelm the HR repair. Consequently, those excessive, unrepaired DSB kill the cell.
Paper: Poly(ADP-ribose) polymerase inhibitors as promising cancer therapeutics. Jin-xue He, et al. Acta Pharmacol Sin. 2010 Sep;31(9):1172-1180. PMC4002295, F1
Pathway figure: Schematic presentation of the rationale of targeting PARPs for cancer therapy
